ketoisocaproate decarboxylase / decarboxylase

Organism: Saccharomyces cerevisiae S288C

Subunits
ketoisocaproate decarboxylase / decarboxylase (THI3, KID1, UniProt Q07471), EC 4.1.1.-. One of five 2-oxo acid decarboxylases (PDC1, PDC5, PDC6, ARO10, and THI3) involved in amino acid catabolism. The enzyme catalyzes the decarboxylation of amino acids, which, in a first step, have been transaminated to the corresponding 2-oxo acids (alpha-keto-acids). In a third step, the resulting aldehydes are reduced to alcohols, collectively referred to as fusel oils or alcohols. Its preferred substrates are the transaminated amino acids leucine and isoleucine, whereas valine, aromatic amino acids, and pyruvate are no substrates. In analogy to the pyruvate decarboxylases the enzyme may in a side-reaction catalyze condensation (or carboligation) reactions leading to the formation of 2-hydroxy ketone, collectively called acyloins. The enzyme is also positively regulating the thiamine metabolism by a molecular mechanism that may involve thiamine concentration sensing and signal transmission.
Decarboxylase  (ARO10, UniProt Q06408), EC 4.1.1.43. One of five 2-oxo acid decarboxylases (PDC1, PDC5, PDC6, ARO10, and THI3) involved in amino acid catabolism. The enzyme catalyzes the decarboxylation of amino acids, which, in a first step, have been transaminated to the corresponding 2-oxo acids (alpha-keto-acids). In a third step, the resulting aldehydes are reduced to alcohols, collectively referred to as fusel oils or alcohols. Its preferred substrates are the transaminated amino acids, phenylalanine, tryptophan, (and probably tyrosine), but also isoleucine, whereas leucine is a low efficiency and valine and pyruvate are no substrates. In analogy to the pyruvate decarboxylases the enzyme may in a side-reaction catalyze condensation (or carboligation) reactions leading to the formation of 2-hydroxy ketone, collectively called acyloins.

Reactions catalysed
Ketoleucine + Hydrogen Ion => Iso-Valeraldehyde + Carbon dioxide